Reactions with no subsystem in Streptomyces coelicolor A3(2) (part 1 of 2)
Subsystem of Sco-GEM, a genome-scale metabolic model of Streptomyces coelicolor A3(2). It holds 328 reactions and 171 genes.

reaction | equation | compartment | EC | gene rule | PMID
Carbohydrate pseudoreaction | 0.154187 Glycogen + 0.087643 Trehalose → carbohydrate pseudometabolite | cytoplasm | - | - | -
S. coelicolor biomass objective function - with 75.79 GAM estimate | 75.79 ATP + carbohydrate pseudometabolite + cell wall pseudometabolite + DNA pseudometabolite + 75.79 H2O + lipid pseudometabolite + misc pseudometabolite + protein pseudometabolite + RNA pseudometabolite → 75.79 ADP + 75.79 H+ + 75.79 Phosphate | cytoplasm | - | - | -
S. coelicolor biomass function with AA replaced by tRNA-AA | 71.7144 ATP + carbohydrate pseudometabolite + cell wall pseudometabolite + DNA pseudometabolite + 71.7144 H2O + lipid pseudometabolite + misc pseudometabolite + Protein pseudometabolite created with tRNA-AA instead of AA + RNA pseudometabolite → 71.7144 ADP + 71.7144 H+ + 71.7144 Phosphate | cytoplasm | - | - | -
DNA pseudoreaction | 0.016297 dATP + 0.042326 dCTP + 0.016297 dGTP + 0.042326 dTTP → DNA pseudometabolite + 0.117246 H+ + 0.117246 Diphosphate | cytoplasm | - | - | -
Protein pseudoreaction with tRNA-AA instead of AA | 0.60978 L-Alanyl-tRNA(Ala) + 0.10195 L-Arginyl-tRNA(Arg) + 0.18343 L-Asparaginyl-tRNA(Asn) + 0.18599 L-Aspartyl-tRNA(Asp) + 0.08069 L-Cysteinyl-tRNA(Cys) + 0.1418 L-Glutaminyl-tRNA(Gln) + 0.25085 L-Glutamyl-tRNA(Glu) + 0.55317 Glycyl-tRNA(Gly) + 0.07991 L-Histidyl-tRNA(His) + 0.24831 L-Isoleucyl-tRNA(Ile) + 0.13981 L-Leucyl-tRNA(Leu) + 0.0708 L-Lysine-tRNA (Lys) + 0.12059 L-Methionyl-tRNA (Met) + 0.13521 L-Phenylalanyl-tRNA(Phe) + 0.37332 L-Prolyl-tRNA(Pro) + 0.21339 L-Seryl-tRNA(Ser) + 0.26691 L-Threonyl-tRNA(Thr) + 0.03275 L-Tryptophanyl-tRNA(Trp) + 0.06539 L-Tyrosyl-tRNA(Tyr) + 0.22152 L-Valyl-tRNA(Val) → 4.07557 H2O + Protein pseudometabolite created with tRNA-AA instead of AA + 0.60978 tRNA(Ala) + 0.10195 tRNA(Arg) + 0.18343 tRNA(Asn) + 0.18599 tRNA(Asp) + 0.08069 tRNA(Cys) + 0.1418 tRNA(Gln) + 0.25085 tRNA (Glu) + 0.55317 tRNA(Gly) + 0.07991 tRNA(His) + 0.24831 tRNA(Ile) + 0.13981 tRNA(Leu) + 0.0708 tRNA(Lys) + 0.12059 tRNA(Met) + 0.13521 tRNA(Phe) + 0.37332 tRNA(Pro) + 0.21339 tRNA(Ser) + 0.26691 tRNA(Thr) + 0.03275 tRNA(Trp) + 0.06539 tRNA(Tyr) + 0.22152 tRNA(Val) | cytoplasm | - | - | -
RNA pseudoreaction | 0.11045 ATP + 0.13226 CTP + 0.10035 GTP + 0.17554 UTP → 0.5186 H+ + 0.5186 Diphosphate + RNA pseudometabolite | cytoplasm | - | - | -
Pseudoreaction converting nad to acceptor | NAD+ ⇌ Hydrogen-acceptor | cytoplasm | - | - | -
Pseudoreaction converting nadp to acceptor | NADP+ ⇌ Hydrogen-acceptor | cytoplasm | - | - | -
Pseudoreaction converting nadh to donor | NADH ⇌ Hydrogen-donor | cytoplasm | - | - | -
Pseudoreaction converting nadph to donor | NADPH ⇌ Hydrogen-donor | cytoplasm | - | - | -
2,3-dihydroxybenzenesulfonate 2,3-dioxygenase | 3-sulfocatechol + H2O + O2 → (2Z,4E)-2-hydroxyhexa-2,4-dienedioate + 3 H+ + Sulfite | cytoplasm | 1.13.11.2 | G_SCO6304 | -
2,4-dienoyl-CoA reductase | trans-Delta2,cis-Delta4-decadienoyl-CoA + H+ + NADPH → trans-Dec-2-enoyl-CoA + NADP+ | cytoplasm | 1.3.1.34 | G_SCO7066 | -
3-oxoacyl-[acyl-carrier-protein] synthase (ante-iso-C7:0) | Ante-isovaleryl-ACP (ante-iso-C5:0ACP) + H+ + Malonyl-[acyl-carrier protein] → 3-Oxoante-isoheptanoyl-[acyl-carrier protein] + acyl carrier protein + CO2 | cytoplasm | 2.3.1.179 | SCO0548 or SCO2390 or SCO1266 or SCO3248 | -
3-oxoacyl-[acyl-carrier-protein] reductase (ante-iso-C7:0) | 3-Oxoante-isoheptanoyl-[acyl-carrier protein] + H+ + NADPH ⇌ (R)-3-Hydroxyante-isoheptanoyl-[acyl-carrier protein] + NADP+ | cytoplasm | 1.1.1.100 | fabG or fabG or SCO1346 or SCO1815 or SCI8.16 or SCO3502 or fabG or SCD31.06 or SCO6264 or SCO7266 | -
3-hydroxyacyl-[acyl-carrier-protein] dehydratase (ante-iso-C7:0) | (R)-3-Hydroxyante-isoheptanoyl-[acyl-carrier protein] → H2O + trans-ante-isohep-2-enoyl-[acyl-carrier protein] | cytoplasm | 4.2.1.58 | - | -
enoyl-[acyl-carrier-protein] reductase (NADH) (ante-iso-C7:0) | H+ + NADH + trans-ante-isohep-2-enoyl-[acyl-carrier protein] → Ante-isoheptanoyl-ACP (ante-iso-C7:0ACP) + NAD+ | cytoplasm | 1.3.1.9 | SCO1814 | -
3-oxoacyl-[acyl-carrier-protein] synthase (ante-iso-C9:0) | Ante-isoheptanoyl-ACP (ante-iso-C7:0ACP) + H+ + Malonyl-[acyl-carrier protein] → 3-Oxoante-isononanoyl-[acyl-carrier protein] + acyl carrier protein + CO2 | cytoplasm | 2.3.1.179 | SCO0548 or SCO2390 or SCO1266 or SCO3248 | -
3-oxoacyl-[acyl-carrier-protein] reductase (ante-iso-C9:0) | 3-Oxoante-isononanoyl-[acyl-carrier protein] + H+ + NADPH ⇌ (R)-3-Hydroxyante-isononanoyl-[acyl-carrier protein] + NADP+ | cytoplasm | 1.1.1.100 | fabG or fabG or SCO1346 or SCO1815 or SCI8.16 or SCO3502 or fabG or SCD31.06 or SCO6264 or SCO7266 | -
3-hydroxyacyl-[acyl-carrier-protein] dehydratase (ante-iso-C9:0) | (R)-3-Hydroxyante-isononanoyl-[acyl-carrier protein] → H2O + trans-ante-isonon-2-enoyl-[acyl-carrier protein] | cytoplasm | 4.2.1.58 | - | -
enoyl-[acyl-carrier-protein] reductase (NADH) (ante-iso-C9:0) | H+ + NADH + trans-ante-isonon-2-enoyl-[acyl-carrier protein] → Ante-isononanoyl-ACP (ante-iso-C9:0ACP) + NAD+ | cytoplasm | 1.3.1.9 | SCO1814 | -
3-oxoacyl-[acyl-carrier-protein] synthase (ante-iso-C11:0) | Ante-isononanoyl-ACP (ante-iso-C9:0ACP) + H+ + Malonyl-[acyl-carrier protein] → 3-Oxoante-isoundecanoyl-[acyl-carrier protein] + acyl carrier protein + CO2 | cytoplasm | 2.3.1.179 | SCO0548 or SCO2390 or SCO1266 or SCO3248 | -
3-oxoacyl-[acyl-carrier-protein] reductase (ante-iso-C11:0) | 3-Oxoante-isoundecanoyl-[acyl-carrier protein] + H+ + NADPH ⇌ (R)-3-Hydroxyante-isoundecanoyl-[acyl-carrier protein] + NADP+ | cytoplasm | 1.1.1.100 | fabG or fabG or SCO1346 or SCO1815 or SCI8.16 or SCO3502 or fabG or SCD31.06 or SCO6264 or SCO7266 | -
3-hydroxyacyl-[acyl-carrier-protein] dehydratase (ante-iso-C11:0) | (R)-3-Hydroxyante-isoundecanoyl-[acyl-carrier protein] → H2O + trans-ante-isoundec-2-enoyl-[acyl-carrier protein] | cytoplasm | 4.2.1.58 | - | -
enoyl-[acyl-carrier-protein] reductase (NADH) (ante-iso-C11:0) | H+ + NADH + trans-ante-isoundec-2-enoyl-[acyl-carrier protein] → Ante-isoundecanoyl-ACP (ante-iso-C11:0ACP) + NAD+ | cytoplasm | 1.3.1.9 | SCO1814 | -
3-oxoacyl-[acyl-carrier-protein] synthase (ante-iso-C13:0) | Ante-isoundecanoyl-ACP (ante-iso-C11:0ACP) + H+ + Malonyl-[acyl-carrier protein] → 3-Oxoante-isotridecanoyl-[acyl-carrier protein] + acyl carrier protein + CO2 | cytoplasm | 2.3.1.179 | SCO0548 or SCO2390 or SCO1266 or SCO3248 | -
3-oxoacyl-[acyl-carrier-protein] reductase (ante-iso-C13:0) | 3-Oxoante-isotridecanoyl-[acyl-carrier protein] + H+ + NADPH ⇌ (R)-3-Hydroxyante-isotridecanoyl-[acyl-carrier protein] + NADP+ | cytoplasm | 1.1.1.100 | fabG or fabG or SCO1346 or SCO1815 or SCI8.16 or SCO3502 or fabG or SCD31.06 or SCO6264 or SCO7266 | -
3-hydroxyacyl-[acyl-carrier-protein] dehydratase (ante-iso-C13:0) | (R)-3-Hydroxyante-isotridecanoyl-[acyl-carrier protein] → H2O + trans-ante-isotridec-2-enoyl-[acyl-carrier protein] | cytoplasm | 4.2.1.58 | - | -
enoyl-[acyl-carrier-protein] reductase (NADH) (ante-iso-C13:0) | H+ + NADH + trans-ante-isotridec-2-enoyl-[acyl-carrier protein] → Ante-isotridecanoyl-ACP (ante-iso-C13:0ACP) + NAD+ | cytoplasm | 1.3.1.9 | SCO1814 | -
3-oxoacyl-[acyl-carrier-protein] synthase (ante-iso-C15:0) | Ante-isotridecanoyl-ACP (ante-iso-C13:0ACP) + H+ + Malonyl-[acyl-carrier protein] → 3-Oxoante-isopentadecanoyl-[acyl-carrier protein] + acyl carrier protein + CO2 | cytoplasm | 2.3.1.179 | SCO0548 or SCO2390 or SCO1266 or SCO3248 | -
3-oxoacyl-[acyl-carrier-protein] reductase (ante-iso-C15:0) | 3-Oxoante-isopentadecanoyl-[acyl-carrier protein] + H+ + NADPH ⇌ (R)-3-Hydroxyante-isopentadecanoyl-[acyl-carrier protein] + NADP+ | cytoplasm | 1.1.1.100 | fabG or fabG or SCO1346 or SCO1815 or SCI8.16 or SCO3502 or fabG or SCD31.06 or SCO6264 or SCO7266 | -
3-hydroxyacyl-[acyl-carrier-protein] dehydratase (ante-iso-C15:0) | (R)-3-Hydroxyante-isopentadecanoyl-[acyl-carrier protein] → H2O + trans-ante-isopentadec-2-enoyl-[acyl-carrier protein] | cytoplasm | 4.2.1.58 | - | -
enoyl-[acyl-carrier-protein] reductase (NADH) (ante-iso-C15:0) | H+ + NADH + trans-ante-isopentadec-2-enoyl-[acyl-carrier protein] → Ante-isopentadecanoyl-ACP (ante-iso-C15:0ACP) + NAD+ | cytoplasm | 1.3.1.9 | SCO1814 | -
3-oxoacyl-[acyl-carrier-protein] synthase (ante-iso-C17:0) | Ante-isopentadecanoyl-ACP (ante-iso-C15:0ACP) + H+ + Malonyl-[acyl-carrier protein] → 3-Oxoante-isoheptadecanoyl-[acyl-carrier protein] + acyl carrier protein + CO2 | cytoplasm | 2.3.1.179 | SCO0548 or SCO2390 or SCO1266 or SCO3248 | -
3-oxoacyl-[acyl-carrier-protein] reductase (ante-iso-C17:0) | 3-Oxoante-isoheptadecanoyl-[acyl-carrier protein] + H+ + NADPH ⇌ (R)-3-Hydroxyante-isoheptadecanoyl-[acyl-carrier protein] + NADP+ | cytoplasm | 1.1.1.100 | fabG or fabG or SCO1346 or SCO1815 or SCI8.16 or SCO3502 or fabG or SCD31.06 or SCO6264 or SCO7266 | -
3-hydroxyacyl-[acyl-carrier-protein] dehydratase (ante-iso-C17:0) | (R)-3-Hydroxyante-isoheptadecanoyl-[acyl-carrier protein] → H2O + trans-ante-isoheptadec-2-enoyl-[acyl-carrier protein] | cytoplasm | 4.2.1.58 | - | -
enoyl-[acyl-carrier-protein] reductase (NADH) (ante-iso-C17:0) | H+ + NADH + trans-ante-isoheptadec-2-enoyl-[acyl-carrier protein] → Ante-isoheptadecanoyl-ACP (ante-iso-C17:0ACP) + NAD+ | cytoplasm | 1.3.1.9 | SCO1814 | -
acyl-(acyl carrier protein):phosphate acyltransferase (ante-iso-C17:0) | Ante-isoheptadecanoyl-ACP (ante-iso-C17:0ACP) + H+ + Phosphate → acyl carrier protein + Ante-isoheptadecanoyl-phosphate (ante-iso-C17:0) | cytoplasm | - | - | -
Butyryl-CoA-ACP transacylase | acyl carrier protein + Butanoyl-CoA ⇌ Butyryl-ACP (n-C4:0ACP) + CoA | cytoplasm | 2.3.1.180 | (SCO1271 or SCO2388 or SCO6564) and (acpP or SCF11.29c or 2SCG18.14c or 2SCG18.19c) | -
Propionyl-CoA-ACP transacylase | acyl carrier protein + Propanoyl-CoA ⇌ CoA + Propionyl-ACP (n-C3:0ACP) | cytoplasm | 2.3.1.180 | (SCO1271 or SCO2388 or SCO6564) and (acpP or SCF11.29c or 2SCG18.14c or 2SCG18.19c) | -
3-oxoacyl-[acyl-carrier-protein] synthase (n-C5:0) | H+ + Malonyl-[acyl-carrier protein] + Propionyl-ACP (n-C3:0ACP) → 3-Oxopentanoyl-[acyl-carrier protein] + acyl carrier protein + CO2 | cytoplasm | 2.3.1.179 | SCO0548 or SCO2390 or SCO1266 or SCO3248 | -
3-oxoacyl-[acyl-carrier-protein] reductase (n-C5:0) | 3-Oxopentanoyl-[acyl-carrier protein] + H+ + NADPH ⇌ (R)-3-Hydroxypentanoyl-[acyl-carrier protein] + NADP+ | cytoplasm | 1.1.1.100 | fabG or fabG or SCO1346 or SCO1815 or SCI8.16 or SCO3502 or fabG or SCD31.06 or SCO6264 or SCO7266 | -
3-hydroxyacyl-[acyl-carrier-protein] dehydratase (n-C5:0) | (R)-3-Hydroxypentanoyl-[acyl-carrier protein] → H2O + trans-pent-2-enoyl-[acyl-carrier protein] | cytoplasm | 4.2.1.58 | - | -
enoyl-[acyl-carrier-protein] reductase (NADH) (n-C5:0) | H+ + NADH + trans-pent-2-enoyl-[acyl-carrier protein] → NAD+ + Pentanoyl-ACP (n-C5:0ACP) | cytoplasm | 1.3.1.9 | SCO1814 | -
3-oxoacyl-[acyl-carrier-protein] synthase (n-C7:0) | H+ + Malonyl-[acyl-carrier protein] + Pentanoyl-ACP (n-C5:0ACP) → 3-Oxoheptanoyl-[acyl-carrier protein] + acyl carrier protein + CO2 | cytoplasm | 2.3.1.179 | SCO0548 or SCO2390 or SCO1266 or SCO3248 | -
3-oxoacyl-[acyl-carrier-protein] reductase (n-C7:0) | 3-Oxoheptanoyl-[acyl-carrier protein] + H+ + NADPH ⇌ (R)-3-Hydroxyheptanoyl-[acyl-carrier protein] + NADP+ | cytoplasm | 1.1.1.100 | fabG or fabG or SCO1346 or SCO1815 or SCI8.16 or SCO3502 or fabG or SCD31.06 or SCO6264 or SCO7266 | -
3-hydroxyacyl-[acyl-carrier-protein] dehydratase (n-C7:0) | (R)-3-Hydroxyheptanoyl-[acyl-carrier protein] → H2O + trans-hep-2-enoyl-[acyl-carrier protein] | cytoplasm | 4.2.1.58 | - | -
enoyl-[acyl-carrier-protein] reductase (NADH) (n-C7:0) | H+ + NADH + trans-hep-2-enoyl-[acyl-carrier protein] → Heptanoyl-ACP (n-C7:0ACP) + NAD+ | cytoplasm | 1.3.1.9 | SCO1814 | -
3-oxoacyl-[acyl-carrier-protein] synthase (n-C9:0) | H+ + Heptanoyl-ACP (n-C7:0ACP) + Malonyl-[acyl-carrier protein] → 3-Oxononanoyl-[acyl-carrier protein] + acyl carrier protein + CO2 | cytoplasm | 2.3.1.179 | SCO0548 or SCO2390 or SCO1266 or SCO3248 | -
3-oxoacyl-[acyl-carrier-protein] reductase (n-C9:0) | 3-Oxononanoyl-[acyl-carrier protein] + H+ + NADPH ⇌ (R)-3-Hydroxynonanoyl-[acyl-carrier protein] + NADP+ | cytoplasm | 1.1.1.100 | fabG or fabG or SCO1346 or SCO1815 or SCI8.16 or SCO3502 or fabG or SCD31.06 or SCO6264 or SCO7266 | -
3-hydroxyacyl-[acyl-carrier-protein] dehydratase (n-C9:0) | (R)-3-Hydroxynonanoyl-[acyl-carrier protein] → H2O + trans-non-2-enoyl-[acyl-carrier protein] | cytoplasm | 4.2.1.58 | - | -
enoyl-[acyl-carrier-protein] reductase (NADH) (n-C9:0) | H+ + NADH + trans-non-2-enoyl-[acyl-carrier protein] → NAD+ + Nonanoyl-ACP (n-C9:0ACP) | cytoplasm | 1.3.1.9 | SCO1814 | -
3-oxoacyl-[acyl-carrier-protein] synthase (n-C11:0) | H+ + Malonyl-[acyl-carrier protein] + Nonanoyl-ACP (n-C9:0ACP) → 3-Oxoundecanoyl-[acyl-carrier protein] + acyl carrier protein + CO2 | cytoplasm | 2.3.1.179 | SCO0548 or SCO2390 or SCO1266 or SCO3248 | -
3-oxoacyl-[acyl-carrier-protein] reductase (n-C11:0) | 3-Oxoundecanoyl-[acyl-carrier protein] + H+ + NADPH ⇌ (R)-3-Hydroxyundecanoyl-[acyl-carrier protein] + NADP+ | cytoplasm | 1.1.1.100 | fabG or fabG or SCO1346 or SCO1815 or SCI8.16 or SCO3502 or fabG or SCD31.06 or SCO6264 or SCO7266 | -
3-hydroxyacyl-[acyl-carrier-protein] dehydratase (n-C11:0) | (R)-3-Hydroxyundecanoyl-[acyl-carrier protein] → H2O + trans-undec-2-enoyl-[acyl-carrier protein] | cytoplasm | 4.2.1.58 | - | -
enoyl-[acyl-carrier-protein] reductase (NADH) (n-C11:0) | H+ + NADH + trans-undec-2-enoyl-[acyl-carrier protein] → NAD+ + Undecanoyl-ACP (n-C11:0ACP) | cytoplasm | 1.3.1.9 | SCO1814 | -
3-oxoacyl-[acyl-carrier-protein] synthase (n-C13:0) | H+ + Malonyl-[acyl-carrier protein] + Undecanoyl-ACP (n-C11:0ACP) → 3-Oxotridecanoyl-[acyl-carrier protein] + acyl carrier protein + CO2 | cytoplasm | 2.3.1.179 | SCO0548 or SCO2390 or SCO1266 or SCO3248 | -
3-oxoacyl-[acyl-carrier-protein] reductase (n-C13:0) | 3-Oxotridecanoyl-[acyl-carrier protein] + H+ + NADPH ⇌ (R)-3-Hydroxytridecanoyl-[acyl-carrier protein] + NADP+ | cytoplasm | 1.1.1.100 | fabG or fabG or SCO1346 or SCO1815 or SCI8.16 or SCO3502 or fabG or SCD31.06 or SCO6264 or SCO7266 | -
3-hydroxyacyl-[acyl-carrier-protein] dehydratase (n-C13:0) | (R)-3-Hydroxytridecanoyl-[acyl-carrier protein] → H2O + trans-tridec-2-enoyl-[acyl-carrier protein] | cytoplasm | 4.2.1.58 | - | -
enoyl-[acyl-carrier-protein] reductase (NADH) (n-C13:0) | H+ + NADH + trans-tridec-2-enoyl-[acyl-carrier protein] → NAD+ + Tridecanoyl-ACP (n-C13:0ACP) | cytoplasm | 1.3.1.9 | SCO1814 | -
3-oxoacyl-[acyl-carrier-protein] synthase (n-C15:0) | H+ + Malonyl-[acyl-carrier protein] + Tridecanoyl-ACP (n-C13:0ACP) → 3-Oxopentadecanoyl-[acyl-carrier protein] + acyl carrier protein + CO2 | cytoplasm | 2.3.1.179 | SCO0548 or SCO2390 or SCO1266 or SCO3248 | -
3-oxoacyl-[acyl-carrier-protein] reductase (n-C15:0) | 3-Oxopentadecanoyl-[acyl-carrier protein] + H+ + NADPH ⇌ (R)-3-Hydroxypentadecanoyl-[acyl-carrier protein] + NADP+ | cytoplasm | 1.1.1.100 | fabG or fabG or SCO1346 or SCO1815 or SCI8.16 or SCO3502 or fabG or SCD31.06 or SCO6264 or SCO7266 | -
3-hydroxyacyl-[acyl-carrier-protein] dehydratase (n-C15:0) | (R)-3-Hydroxypentadecanoyl-[acyl-carrier protein] → H2O + trans-pentadec-2-enoyl-[acyl-carrier protein] | cytoplasm | 4.2.1.58 | - | -
enoyl-[acyl-carrier-protein] reductase (NADH) (n-C15:0) | H+ + NADH + trans-pentadec-2-enoyl-[acyl-carrier protein] → NAD+ + Pentadecanoyl-ACP (n-C15:0ACP) | cytoplasm | 1.3.1.9 | SCO1814 | -
3-oxoacyl-[acyl-carrier-protein] synthase (n-C17:0) | H+ + Malonyl-[acyl-carrier protein] + Pentadecanoyl-ACP (n-C15:0ACP) → 3-Oxoheptadecanoyl-[acyl-carrier protein] + acyl carrier protein + CO2 | cytoplasm | 2.3.1.179 | SCO0548 or SCO2390 or SCO1266 or SCO3248 | -
3-oxoacyl-[acyl-carrier-protein] reductase (n-C17:0) | 3-Oxoheptadecanoyl-[acyl-carrier protein] + H+ + NADPH ⇌ (R)-3-Hydroxyheptadecanoyl-[acyl-carrier protein] + NADP+ | cytoplasm | 1.1.1.100 | fabG or fabG or SCO1346 or SCO1815 or SCI8.16 or SCO3502 or fabG or SCD31.06 or SCO6264 or SCO7266 | -
3-hydroxyacyl-[acyl-carrier-protein] dehydratase (n-C17:0) | (R)-3-Hydroxyheptadecanoyl-[acyl-carrier protein] → H2O + trans-heptadec-2-enoyl-[acyl-carrier protein] | cytoplasm | 4.2.1.58 | - | -
enoyl-[acyl-carrier-protein] reductase (NADH) (n-C17:0) | H+ + NADH + trans-heptadec-2-enoyl-[acyl-carrier protein] → Heptadecanoyl-ACP (n-C17:0ACP) + NAD+ | cytoplasm | 1.3.1.9 | SCO1814 | -
acyl-(acyl carrier protein):phosphate acyltransferase (C17:0) | H+ + Heptadecanoyl-ACP (n-C17:0ACP) + Phosphate → acyl carrier protein + heptadecanoyl-phosphate (n-C17:0) | cytoplasm | - | - | -
acyl-phosphate:glycerol-3-phosphate acyltransferase (C17:0) | Glycerol 3-phosphate + heptadecanoyl-phosphate (n-C17:0) → 1-heptadecanoyl-sn-glycerol 3-phosphate + H+ + Phosphate | cytoplasm | - | - | -
1-heptadecanoyl-sn-glycerol 3-phosphate O-acyltransferase (n-C17:0) | 1-heptadecanoyl-sn-glycerol 3-phosphate + Heptadecanoyl-ACP (n-C17:0ACP) → acyl carrier protein + 1,2-diheptadecanoyl-sn-glycerol 3-phosphate | cytoplasm | 2.3.1.51 | SCM10.08c or 2SCG4.01 or 2SCG1.03 or SCL24.02 or 2SCI34.12c or SC6E10.16c | -
acylphosphatase (C17:0) | H2O + heptadecanoyl-phosphate (n-C17:0) → 2 H+ + heptadecanoate (n-C17:0) + Phosphate | cytoplasm | 3.6.1.7 | SC7A1.20 | -
Triacylglycerol synthase (n-C17:0) | 1,2-Diacyl-sn-glycerol (diheptadecanoyl, n-C17:0) + Heptadecanoyl-ACP (n-C17:0ACP) → acyl carrier protein + Triacylglycerol (triheptadecanoyl, n-C17:0) | cytoplasm | 2.3.1.20 | - | -
enoyl-[acyl-carrier-protein] reductase (NADPH) (n-C17:0) | H+ + NADPH + trans-heptadec-2-enoyl-[acyl-carrier protein] → Heptadecanoyl-ACP (n-C17:0ACP) + NADP+ | cytoplasm | 1.3.1.10 | SCO1814 | -
acyl-(acyl carrier protein):phosphate acyltransferase (C15:0) | H+ + Phosphate + Pentadecanoyl-ACP (n-C15:0ACP) → acyl carrier protein + Pentadecanoyl-phosphate (n-C15:0) | cytoplasm | - | - | -
acyl-phosphate:glycerol-3-phosphate acyltransferase (C15:0) | Glycerol 3-phosphate + Pentadecanoyl-phosphate (n-C15:0) → 1-pentadecanoyl-sn-glycerol 3-phosphate + H+ + Phosphate | cytoplasm | - | - | -
1-pentadecanoyl-sn-glycerol 3-phosphate O-acyltransferase (n-C15:0) | 1-pentadecanoyl-sn-glycerol 3-phosphate + Pentadecanoyl-ACP (n-C15:0ACP) → acyl carrier protein + 1,2-dipentadecanoyl-sn-glycerol 3-phosphate | cytoplasm | 2.3.1.51 | SCM10.08c or 2SCG4.01 or 2SCG1.03 or SCL24.02 or 2SCI34.12c or SC6E10.16c | -
Lipid pseudoreaction | 9.8e-05 cardiolipin (tetratetradecanoyl, n-C14:0) + 6.1e-05 cardiolipin (tetrapentadecanoyl, n-C15:0) + 0.001116 cardiolipin (tetrahexadecanoyl, n-C16:0) + 0.000287 cardiolipin (tetrahexadec-9-enoyl, n-C16:1) + 0.001055 cardiolipin (ante-isotetrapentadecanoyl, ante-iso-C15:0) + 0.00097 cardiolipin (ante-isotetraheptadecanoyl, ante-iso-C17:0) + 0.000213 cardiolipin (isotetratetradecanoyl, iso-C14:0) + 0.00061 cardiolipin (isotetrapentadecanoyl, iso-C15:0) + 0.001238 cardiolipin (isotetrahexadecanoyl, iso-C16:0) + 0.000451 cardiolipin (isotetraheptadecanoyl, iso-C17:0) + 6.8e-05 1,2-ditetradecanoyl-sn-glycerol 3-phosphate + 4.2e-05 1,2-dipentadecanoyl-sn-glycerol 3-phosphate + 0.000778 1,2-dihexadecanoyl-sn-glycerol 3-phosphate + 0.0002 1,2-dihexadec-9-enoyl-sn-glycerol 3-phosphate + 0.000735 1,2-diante-isopentadecanoyl-sn-glycerol 3-phosphate + 0.000676 1,2-diante-isoheptadecanoyl-sn-glycerol 3-phosphate + 0.000149 1,2-diisotetradecanoyl-sn-glycerol 3-phosphate + 0.000425 1,2-diisopentadecanoyl-sn-glycerol 3-phosphate + 0.000863 1,2-diisohexadecanoyl-sn-glycerol 3-phosphate + 0.000314 1,2-diisoheptadecanoyl-sn-glycerol 3-phosphate + 0.000349 phosphatidylethanolamine (ditetradecanoyl, n-C14:0) + 0.000218 phosphatidylethanolamine (dipentadecanoyl, n-C15:0) + 0.003997 phosphatidylethanolamine (dihexadecanoyl, n-C16:0) + 0.001026 phosphatidylethanolamine (dihexadec-9enoyl, n-C16:1) + 0.003778 phosphatidylethanolamine (diante-isopentadecanoyl, ante-iso-C15:0) + 0.003472 phosphatidylethanolamine (diante-isoheptadecanoyl, ante-iso-C17:0) + 0.000764 phosphatidylethanolamine (diisotetradecanoyl, iso-C14:0) + 0.002184 phosphatidylethanolamine (diisopentadecanoyl, iso-C15:0) + 0.004433 phosphatidylethanolamine (diisohexadecanoyl, iso-C16:0) + 0.001616 phosphatidylethanolamine (diisoheptadecanoyl, iso-C17:0) + 2.7e-05 phosphatidylinositol (ditetradecanoyl, n-C14:0) + 1.7e-05 phosphatidylinositol (dipentadecanoyl, n-C15:0) + 0.00031 phosphatidylinositol (dihexadecanoyl, n-C16:0) + 8e-05 phosphatidylinositol (dihexadec-9enoyl, n-C16:1) + 0.000293 phosphatidylinositol (diante-isopentadecanoyl, ante-iso-C15:0) + 0.000269 phosphatidylinositol (diante-isoheptadecanoyl, ante-iso-C17:0) + 5.9e-05 phosphatidylinositol (diisotetradecanoyl, iso-C14:0) + 0.000169 phosphatidylinositol (diisopentadecanoyl, iso-C15:0) + 0.000344 phosphatidylinositol (diisohexadecanoyl, iso-C16:0) + 0.000125 phosphatidylinositol (diisoheptadecanoyl, iso-C17:0) + 0.000364 Triacylglycerol (tritetradecanoyl, n-C14:0) + 0.000227 Triacylglycerol (tripentadecanoyl, n-C15:0) + 0.00416 Triacylglycerol (trihexadecanoyl, n-C16:0) + 0.001068 Triacylglycerol (trihexadec-9-enoyl, n-C16:1) + 0.003933 Triacylglycerol (triante-isopentadecanoyl, ante-iso-C15:0) + 0.003614 Triacylglycerol (triante-isoheptadecanoyl, ante-iso-C17:0) + 0.000796 Triacylglycerol (triisotetradecanoyl, iso-C14:0) + 0.002273 Triacylglycerol (triisopentadecanoyl, iso-C15:0) + 0.004614 Triacylglycerol (triisohexadecanoyl, iso-C16:0) + 0.001682 Triacylglycerol (triisoheptadecanoyl, iso-C17:0) → lipid pseudometabolite | cytoplasm | - | - | -
acylphosphatase (C15:0) | H2O + Pentadecanoyl-phosphate (n-C15:0) → 2 H+ + Phosphate + Pentadecanoate (n-C15:0) | cytoplasm | 3.6.1.7 | SC7A1.20 | -
Triacylglycerol synthase (n-C15:0) | 1,2-Diacyl-sn-glycerol (dipentadecanoyl, n-C15:0) + Pentadecanoyl-ACP (n-C15:0ACP) → acyl carrier protein + Triacylglycerol (tripentadecanoyl, n-C15:0) | cytoplasm | 2.3.1.20 | - | -
enoyl-[acyl-carrier-protein] reductase (NADPH) (n-C15:0) | H+ + NADPH + trans-pentadec-2-enoyl-[acyl-carrier protein] → NADP+ + Pentadecanoyl-ACP (n-C15:0ACP) | cytoplasm | 1.3.1.10 | SCO1814 | -
enoyl-[acyl-carrier-protein] reductase (NADPH) (n-C13:0) | H+ + NADPH + trans-tridec-2-enoyl-[acyl-carrier protein] → NADP+ + Tridecanoyl-ACP (n-C13:0ACP) | cytoplasm | 1.3.1.10 | SCO1814 | -
enoyl-[acyl-carrier-protein] reductase (NADPH) (n-C11:0) | H+ + NADPH + trans-undec-2-enoyl-[acyl-carrier protein] → NADP+ + Undecanoyl-ACP (n-C11:0ACP) | cytoplasm | 1.3.1.10 | SCO1814 | -
enoyl-[acyl-carrier-protein] reductase (NADPH) (n-C9:0) | H+ + NADPH + trans-non-2-enoyl-[acyl-carrier protein] → NADP+ + Nonanoyl-ACP (n-C9:0ACP) | cytoplasm | 1.3.1.10 | SCO1814 | -
enoyl-[acyl-carrier-protein] reductase (NADPH) (n-C7:0) | H+ + NADPH + trans-hep-2-enoyl-[acyl-carrier protein] → Heptanoyl-ACP (n-C7:0ACP) + NADP+ | cytoplasm | 1.3.1.10 | SCO1814 | -
enoyl-[acyl-carrier-protein] reductase (NADPH) (n-C5:0) | H+ + NADPH + trans-pent-2-enoyl-[acyl-carrier protein] → NADP+ + Pentanoyl-ACP (n-C5:0ACP) | cytoplasm | 1.3.1.10 | SCO1814 | -
acyl-phosphate:glycerol-3-phosphate acyltransferase (ante-iso-C17:0) | Ante-isoheptadecanoyl-phosphate (ante-iso-C17:0) + Glycerol 3-phosphate → 1-ante-isoheptadecanoyl-sn-glycerol 3-phosphate + H+ + Phosphate | cytoplasm | - | - | -
1-heptadecanoyl-sn-glycerol 3-phosphate O-acyltransferase (ante-iso-C17:0) | 1-ante-isoheptadecanoyl-sn-glycerol 3-phosphate + Ante-isoheptadecanoyl-ACP (ante-iso-C17:0ACP) → acyl carrier protein + 1,2-diante-isoheptadecanoyl-sn-glycerol 3-phosphate | cytoplasm | 2.3.1.51 | SCM10.08c or 2SCG4.01 or 2SCG1.03 or SCL24.02 or 2SCI34.12c or SC6E10.16c | -
acylphosphatase (ante-iso-C17:0) | Ante-isoheptadecanoyl-phosphate (ante-iso-C17:0) + H2O → Ante-isoheptadecanoate (ante-iso-C17:0) + 2 H+ + Phosphate | cytoplasm | 3.6.1.7 | SC7A1.20 | -
Triacylglycerol synthase (ante-iso-C17:0) | 1,2-Diacyl-sn-glycerol (diante-isoheptadecanoyl, ante-iso-C17:0) + Ante-isoheptadecanoyl-ACP (ante-iso-C17:0ACP) → acyl carrier protein + Triacylglycerol (triante-isoheptadecanoyl, ante-iso-C17:0) | cytoplasm | 2.3.1.20 | - | -
enoyl-[acyl-carrier-protein] reductase (NADPH) (ante-iso-C17:0) | H+ + NADPH + trans-ante-isoheptadec-2-enoyl-[acyl-carrier protein] → Ante-isoheptadecanoyl-ACP (ante-iso-C17:0ACP) + NADP+ | cytoplasm | 1.3.1.10 | SCO1814 | -
acyl-(acyl carrier protein):phosphate acyltransferase (ante-iso-C15:0) | Ante-isopentadecanoyl-ACP (ante-iso-C15:0ACP) + H+ + Phosphate → acyl carrier protein + Ante-isopentadecanoyl-phosphate (ante-iso-C15:0) | cytoplasm | - | - | -
acyl-phosphate:glycerol-3-phosphate acyltransferase (ante-iso-C15:0) | Ante-isopentadecanoyl-phosphate (ante-iso-C15:0) + Glycerol 3-phosphate → 1-ante-isopentadecanoyl-sn-glycerol 3-phosphate + H+ + Phosphate | cytoplasm | - | - | -
1-pentadecanoyl-sn-glycerol 3-phosphate O-acyltransferase (ante-iso-C15:0) | 1-ante-isopentadecanoyl-sn-glycerol 3-phosphate + Ante-isopentadecanoyl-ACP (ante-iso-C15:0ACP) → acyl carrier protein + 1,2-diante-isopentadecanoyl-sn-glycerol 3-phosphate | cytoplasm | 2.3.1.51 | SCM10.08c or 2SCG4.01 or 2SCG1.03 or SCL24.02 or 2SCI34.12c or SC6E10.16c | -
acylphosphatase (ante-iso-C15:0) | Ante-isopentadecanoyl-phosphate (ante-iso-C15:0) + H2O → Ante-isopentadecanoate (ante-iso-C15:0) + 2 H+ + Phosphate | cytoplasm | 3.6.1.7 | SC7A1.20 | -
Triacylglycerol synthase (ante-iso-C15:0) | 1,2-Diacyl-sn-glycerol (diante-isopentadecanoyl, ante-iso-C15:0) + Ante-isopentadecanoyl-ACP (ante-iso-C15:0ACP) → acyl carrier protein + Triacylglycerol (triante-isopentadecanoyl, ante-iso-C15:0) | cytoplasm | 2.3.1.20 | - | -
enoyl-[acyl-carrier-protein] reductase (NADPH) (ante-iso-C15:0) | H+ + NADPH + trans-ante-isopentadec-2-enoyl-[acyl-carrier protein] → Ante-isopentadecanoyl-ACP (ante-iso-C15:0ACP) + NADP+ | cytoplasm | 1.3.1.10 | SCO1814 | -
enoyl-[acyl-carrier-protein] reductase (NADPH) (ante-iso-C13:0) | H+ + NADPH + trans-ante-isotridec-2-enoyl-[acyl-carrier protein] → Ante-isotridecanoyl-ACP (ante-iso-C13:0ACP) + NADP+ | cytoplasm | 1.3.1.10 | SCO1814 | -
enoyl-[acyl-carrier-protein] reductase (NADPH) (ante-iso-C11:0) | H+ + NADPH + trans-ante-isoundec-2-enoyl-[acyl-carrier protein] → Ante-isoundecanoyl-ACP (ante-iso-C11:0ACP) + NADP+ | cytoplasm | 1.3.1.10 | SCO1814 | -
enoyl-[acyl-carrier-protein] reductase (NADPH) (ante-iso-C9:0) | H+ + NADPH + trans-ante-isonon-2-enoyl-[acyl-carrier protein] → Ante-isononanoyl-ACP (ante-iso-C9:0ACP) + NADP+ | cytoplasm | 1.3.1.10 | SCO1814 | -
enoyl-[acyl-carrier-protein] reductase (NADPH) (ante-iso-C7:0) | H+ + NADPH + trans-ante-isohep-2-enoyl-[acyl-carrier protein] → Ante-isoheptanoyl-ACP (ante-iso-C7:0ACP) + NADP+ | cytoplasm | 1.3.1.10 | SCO1814 | -
germicidine synthase (germicidin B) | 3-Oxoante-isoheptanoyl-[acyl-carrier protein] + H+ + (S)-Methylmalonyl-CoA → acyl carrier protein + CO2 + CoA + germicidin B | cytoplasm | - | SC2H12.20c | -
germicidine synthase (germicidin C) | 3-Oxoante-isoheptanoyl-[acyl-carrier protein] + (2S)-ethylmalonyl-CoA + H+ → acyl carrier protein + CO2 + CoA + germicidin C | cytoplasm | - | SC2H12.20c | -
3-oxoacyl-[acyl-carrier-protein] synthase (iso-C6:0) | H+ + Isobutyryl-ACP (iso-C4:0ACP) + Malonyl-[acyl-carrier protein] → 3-Oxoisohexanoyl-[acyl-carrier protein] + acyl carrier protein + CO2 | cytoplasm | 2.3.1.179 | SCO0548 or SCO2390 or SCO1266 or SCO3248 | -
3-oxoacyl-[acyl-carrier-protein] reductase (iso-C6:0) | 3-Oxoisohexanoyl-[acyl-carrier protein] + H+ + NADPH ⇌ (R)-3-Hydroxyisohexanoyl-[acyl-carrier protein] + NADP+ | cytoplasm | 1.1.1.100 | fabG or fabG or SCO1346 or SCO1815 or SCI8.16 or SCO3502 or fabG or SCD31.06 or SCO6264 or SCO7266 | -
3-hydroxyacyl-[acyl-carrier-protein] dehydratase (iso-C6:0) | (R)-3-Hydroxyisohexanoyl-[acyl-carrier protein] → H2O + trans-isohex-2-enoyl-[acyl-carrier protein] | cytoplasm | 4.2.1.58 | - | -
enoyl-[acyl-carrier-protein] reductase (NADH) (iso-C6:0) | H+ + NADH + trans-isohex-2-enoyl-[acyl-carrier protein] → Isohexanoyl-ACP (iso-C6:0ACP) + NAD+ | cytoplasm | 1.3.1.9 | SCO1814 | -
3-oxoacyl-[acyl-carrier-protein] synthase (iso-C8:0) | H+ + Isohexanoyl-ACP (iso-C6:0ACP) + Malonyl-[acyl-carrier protein] → 3-Oxoisooctanoyl-[acyl-carrier protein] + acyl carrier protein + CO2 | cytoplasm | 2.3.1.179 | SCO0548 or SCO2390 or SCO1266 or SCO3248 | -
3-oxoacyl-[acyl-carrier-protein] reductase (iso-C8:0) | 3-Oxoisooctanoyl-[acyl-carrier protein] + H+ + NADPH ⇌ (R)-3-Hydroxyisooctanoyl-[acyl-carrier protein] + NADP+ | cytoplasm | 1.1.1.100 | fabG or fabG or SCO1346 or SCO1815 or SCI8.16 or SCO3502 or fabG or SCD31.06 or SCO6264 or SCO7266 | -
3-hydroxyacyl-[acyl-carrier-protein] dehydratase (iso-C8:0) | (R)-3-Hydroxyisooctanoyl-[acyl-carrier protein] → H2O + trans-isooct-2-enoyl-[acyl-carrier protein] | cytoplasm | 4.2.1.58 | - | -
enoyl-[acyl-carrier-protein] reductase (NADH) (iso-C8:0) | H+ + NADH + trans-isooct-2-enoyl-[acyl-carrier protein] → Isooctanoyl-ACP (iso-C8:0ACP) + NAD+ | cytoplasm | 1.3.1.9 | SCO1814 | -
3-oxoacyl-[acyl-carrier-protein] synthase (iso-C10:0) | H+ + Isooctanoyl-ACP (iso-C8:0ACP) + Malonyl-[acyl-carrier protein] → 3-Oxoisodecanoyl-[acyl-carrier protein] + acyl carrier protein + CO2 | cytoplasm | 2.3.1.179 | SCO0548 or SCO2390 or SCO1266 or SCO3248 | -
3-oxoacyl-[acyl-carrier-protein] reductase (iso-C10:0) | 3-Oxoisodecanoyl-[acyl-carrier protein] + H+ + NADPH ⇌ (R)-3-Hydroxyisodecanoyl-[acyl-carrier protein] + NADP+ | cytoplasm | 1.1.1.100 | fabG or fabG or SCO1346 or SCO1815 or SCI8.16 or SCO3502 or fabG or SCD31.06 or SCO6264 or SCO7266 | -
3-hydroxyacyl-[acyl-carrier-protein] dehydratase (iso-C10:0) | (R)-3-Hydroxyisodecanoyl-[acyl-carrier protein] → H2O + trans-isodec-2-enoyl-[acyl-carrier protein] | cytoplasm | 4.2.1.58 | - | -
enoyl-[acyl-carrier-protein] reductase (NADH) (iso-C10:0) | H+ + NADH + trans-isodec-2-enoyl-[acyl-carrier protein] → Isodecanoyl-ACP (iso-C10:0ACP) + NAD+ | cytoplasm | 1.3.1.9 | SCO1814 | -
3-oxoacyl-[acyl-carrier-protein] synthase (iso-C12:0) | H+ + Isodecanoyl-ACP (iso-C10:0ACP) + Malonyl-[acyl-carrier protein] → 3-Oxoisododecanoyl-[acyl-carrier protein] + acyl carrier protein + CO2 | cytoplasm | 2.3.1.179 | SCO0548 or SCO2390 or SCO1266 or SCO3248 | -
3-oxoacyl-[acyl-carrier-protein] reductase (iso-C12:0) | 3-Oxoisododecanoyl-[acyl-carrier protein] + H+ + NADPH ⇌ (R)-3-Hydroxyisododecanoyl-[acyl-carrier protein] + NADP+ | cytoplasm | 1.1.1.100 | fabG or fabG or SCO1346 or SCO1815 or SCI8.16 or SCO3502 or fabG or SCD31.06 or SCO6264 or SCO7266 | -
3-hydroxyacyl-[acyl-carrier-protein] dehydratase (iso-C12:0) | (R)-3-Hydroxyisododecanoyl-[acyl-carrier protein] → H2O + trans-isododec-2-enoyl-[acyl-carrier protein] | cytoplasm | 4.2.1.58 | - | -
enoyl-[acyl-carrier-protein] reductase (NADH) (iso-C12:0) | H+ + NADH + trans-isododec-2-enoyl-[acyl-carrier protein] → Isododecanoyl-ACP (iso-C12:0ACP) + NAD+ | cytoplasm | 1.3.1.9 | SCO1814 | -
3-oxoacyl-[acyl-carrier-protein] synthase (iso-C14:0) | H+ + Isododecanoyl-ACP (iso-C12:0ACP) + Malonyl-[acyl-carrier protein] → 3-Oxoisotetradecanoyl-[acyl-carrier protein] + acyl carrier protein + CO2 | cytoplasm | 2.3.1.179 | SCO0548 or SCO2390 or SCO1266 or SCO3248 | -
3-oxoacyl-[acyl-carrier-protein] reductase (iso-C14:0) | 3-Oxoisotetradecanoyl-[acyl-carrier protein] + H+ + NADPH ⇌ (R)-3-Hydroxyisotetradecanoyl-[acyl-carrier protein] + NADP+ | cytoplasm | 1.1.1.100 | fabG or fabG or SCO1346 or SCO1815 or SCI8.16 or SCO3502 or fabG or SCD31.06 or SCO6264 or SCO7266 | -
3-hydroxyacyl-[acyl-carrier-protein] dehydratase (iso-C14:0) | (R)-3-Hydroxyisotetradecanoyl-[acyl-carrier protein] → H2O + trans-isoetradec-2-enoyl-[acyl-carrier protein] | cytoplasm | 4.2.1.58 | - | -
enoyl-[acyl-carrier-protein] reductase (NADH) (iso-C14:0) | H+ + NADH + trans-isoetradec-2-enoyl-[acyl-carrier protein] → Isomyristoyl-ACP (iso-C14:0ACP) + NAD+ | cytoplasm | 1.3.1.9 | SCO1814 | -
3-oxoacyl-[acyl-carrier-protein] synthase (iso-C16:0) | H+ + Isomyristoyl-ACP (iso-C14:0ACP) + Malonyl-[acyl-carrier protein] → 3-Oxoisohexadecanoyl-[acyl-carrier protein] + acyl carrier protein + CO2 | cytoplasm | 2.3.1.179 | SCO0548 or SCO2390 or SCO1266 or SCO3248 | -
3-oxoacyl-[acyl-carrier-protein] reductase (iso-C16:0) | 3-Oxoisohexadecanoyl-[acyl-carrier protein] + H+ + NADPH ⇌ R-3-hydroxyisopalmitoyl-[acyl-carrier protein] + NADP+ | cytoplasm | 1.1.1.100 | fabG or fabG or SCO1346 or SCO1815 or SCI8.16 or SCO3502 or fabG or SCD31.06 or SCO6264 or SCO7266 | -
3-hydroxyacyl-[acyl-carrier-protein] dehydratase (iso-C16:0) | R-3-hydroxyisopalmitoyl-[acyl-carrier protein] → H2O + trans-isohexadec-2-enoyl-[acyl-carrier protein] | cytoplasm | 4.2.1.58 | - | -
enoyl-[acyl-carrier-protein] reductase (NADH) (iso-C16:0) | H+ + NADH + trans-isohexadec-2-enoyl-[acyl-carrier protein] → Isopalmitoyl-ACP (iso-C16:0ACP) + NAD+ | cytoplasm | 1.3.1.9 | SCO1814 | -
3-oxoacyl-[acyl-carrier-protein] synthase (iso-C18:0) | H+ + Isopalmitoyl-ACP (iso-C16:0ACP) + Malonyl-[acyl-carrier protein] → 3-Oxoisooctadecanoyl-[acyl-carrier protein] + acyl carrier protein + CO2 | cytoplasm | 2.3.1.179 | SCO0548 or SCO2390 or SCO1266 or SCO3248 | -
3-oxoacyl-[acyl-carrier-protein] reductase (iso-C18:0) | 3-Oxoisooctadecanoyl-[acyl-carrier protein] + H+ + NADPH ⇌ (R)-3-Hydroxyisooctadecanoyl-[acyl-carrier protein] + NADP+ | cytoplasm | 1.1.1.100 | fabG or fabG or SCO1346 or SCO1815 or SCI8.16 or SCO3502 or fabG or SCD31.06 or SCO6264 or SCO7266 | -
3-hydroxyacyl-[acyl-carrier-protein] dehydratase (iso-C18:0) | (R)-3-Hydroxyisooctadecanoyl-[acyl-carrier protein] → H2O + trans-isooctadec-2-enoyl-[acyl-carrier protein] | cytoplasm | 4.2.1.58 | - | -
enoyl-[acyl-carrier-protein] reductase (NADH) (iso-C18:0) | H+ + NADH + trans-isooctadec-2-enoyl-[acyl-carrier protein] → Isooctadecanoyl-ACP (iso-C18:0ACP) + NAD+ | cytoplasm | 1.3.1.9 | SCO1814 | -
acyl-(acyl carrier protein):phosphate acyltransferase (iso-C18:0) | H+ + Isooctadecanoyl-ACP (iso-C18:0ACP) + Phosphate → acyl carrier protein + Isooctadecanoyl-phosphate (n-C18:0) | cytoplasm | - | - | -
acyl-phosphate:glycerol-3-phosphate acyltransferase (iso-C18:0) | Glycerol 3-phosphate + Isooctadecanoyl-phosphate (n-C18:0) → 1-isooctadecanoyl-sn-glycerol 3-phosphate + H+ + Phosphate | cytoplasm | - | - | -
1-octadecanoyl-sn-glycerol 3-phosphate O-acyltransferase (iso-C18:0) | 1-isooctadecanoyl-sn-glycerol 3-phosphate + Isooctadecanoyl-ACP (iso-C18:0ACP) → acyl carrier protein + 1,2-diisooctadecanoyl-sn-glycerol 3-phosphate | cytoplasm | 2.3.1.51 | SCM10.08c or 2SCG4.01 or 2SCG1.03 or SCL24.02 or 2SCI34.12c or SC6E10.16c | -
acylphosphatase (iso-C18:0) | H2O + Isooctadecanoyl-phosphate (n-C18:0) → 2 H+ + Isooctadecanoate (n-C18:0) + Phosphate | cytoplasm | 3.6.1.7 | SC7A1.20 | -
Triacylglycerol synthase (iso-C18:0) | 1,2-Diacyl-sn-glycerol (diisooctadecanoyl, iso-C18:0) + Isooctadecanoyl-ACP (iso-C18:0ACP) → acyl carrier protein + Triacylglycerol (triisooctadecanoyl, iso-C18:0) | cytoplasm | 2.3.1.20 | - | -
enoyl-[acyl-carrier-protein] reductase (NADPH) (iso-C18:0) | H+ + NADPH + trans-isooctadec-2-enoyl-[acyl-carrier protein] → Isooctadecanoyl-ACP (iso-C18:0ACP) + NADP+ | cytoplasm | 1.3.1.10 | SCO1814 | -
acyl-(acyl carrier protein):phosphate acyltransferase (iso-C16:0) | H+ + Isopalmitoyl-ACP (iso-C16:0ACP) + Phosphate → acyl carrier protein + Isohexadecanoyl-phosphate (n-C16:0) | cytoplasm | - | - | -
acyl-phosphate:glycerol-3-phosphate acyltransferase (iso-C16:0) | Glycerol 3-phosphate + Isohexadecanoyl-phosphate (n-C16:0) → 1-isohexadecanoyl-sn-glycerol 3-phosphate + H+ + Phosphate | cytoplasm | - | - | -
1-hexadecanoyl-sn-glycerol 3-phosphate O-acyltransferase (iso-C16:0) | 1-isohexadecanoyl-sn-glycerol 3-phosphate + Isopalmitoyl-ACP (iso-C16:0ACP) → acyl carrier protein + 1,2-diisohexadecanoyl-sn-glycerol 3-phosphate | cytoplasm | 2.3.1.51 | SCM10.08c or 2SCG4.01 or 2SCG1.03 or SCL24.02 or 2SCI34.12c or SC6E10.16c | -
acylphosphatase (iso-C16:0) | H2O + Isohexadecanoyl-phosphate (n-C16:0) → 2 H+ + Isohexadecanoate (n-C16:0) + Phosphate | cytoplasm | 3.6.1.7 | SC7A1.20 | -
Triacylglycerol synthase (iso-C16:0) | 1,2-Diacyl-sn-glycerol (diisohexadecanoyl, iso-C16:0) + Isopalmitoyl-ACP (iso-C16:0ACP) → acyl carrier protein + Triacylglycerol (triisohexadecanoyl, iso-C16:0) | cytoplasm | 2.3.1.20 | - | -
enoyl-[acyl-carrier-protein] reductase (NADPH) (iso-C16:0) | H+ + NADPH + trans-isohexadec-2-enoyl-[acyl-carrier protein] → Isopalmitoyl-ACP (iso-C16:0ACP) + NADP+ | cytoplasm | 1.3.1.10 | SCO1814 | -
acyl-(acyl carrier protein):phosphate acyltransferase (iso-C14:0) | H+ + Isomyristoyl-ACP (iso-C14:0ACP) + Phosphate → acyl carrier protein + Isotetradecanoyl-phosphate (iso-C14:0) | cytoplasm | - | - | -
acyl-phosphate:glycerol-3-phosphate acyltransferase (iso-C14:0) | Glycerol 3-phosphate + Isotetradecanoyl-phosphate (iso-C14:0) → 1-isotetradecanoyl-sn-glycerol 3-phosphate + H+ + Phosphate | cytoplasm | - | - | -
1-tetradecanoyl-sn-glycerol 3-phosphate O-acyltransferase (iso-C14:0) | 1-isotetradecanoyl-sn-glycerol 3-phosphate + Isomyristoyl-ACP (iso-C14:0ACP) → acyl carrier protein + 1,2-diisotetradecanoyl-sn-glycerol 3-phosphate | cytoplasm | 2.3.1.51 | SCM10.08c or 2SCG4.01 or 2SCG1.03 or SCL24.02 or 2SCI34.12c or SC6E10.16c | -
acylphosphatase (iso-C14:0) | H2O + Isotetradecanoyl-phosphate (iso-C14:0) → 2 H+ + Isotetradecanoate (iso-C14:0) + Phosphate | cytoplasm | 3.6.1.7 | SC7A1.20 | -
Triacylglycerol synthase (iso-C14:0) | 1,2-Diacyl-sn-glycerol (diisotetradecanoyl, iso-C14:0) + Isomyristoyl-ACP (iso-C14:0ACP) → acyl carrier protein + Triacylglycerol (triisotetradecanoyl, iso-C14:0) | cytoplasm | 2.3.1.20 | - | -